Stradb (MGI:MGI:2144047)
Organism: Mus musculus
Type: Gene Ontology causal activity model

Annotated activities:
- Stradb acts causally upstream of or within JNK cascade [direct assay: PMID 12574163]
- Stradb acts causally upstream of or within cell morphogenesis [direct assay: PMID 12574163]
- Stradb acts causally upstream of or within negative regulation of extrinsic apoptotic signaling pathway in absence of ligand [direct assay: PMID 12574163]
- Stradb acts causally upstream of or within cytoskeleton organization [author statement supported by traceable reference: PMID 12574163]
- Stradb has protein kinase activity [direct assay: PMID 12574163]